Equation: 5,6,7,8-tetrahydropteridine + NAD(+) = 6,7-dihydropteridine + NADH + H(+)
Left side:
- 5,6,7,8-tetrahydropteridine: CHEBI:28889; formula C6H8N4, charge 0; SMILES c1ncc2c(n1)NCCN2
- NAD(+) [NAD(1−)]: CHEBI:57540; formula C21H26N7O14P2, charge -1; SMILES NC(=O)c1ccc[n+]([C@@H]2O[C@H](COP(=O)([O-])OP(=O)([O-])OC[C@H]3O[C@@H](n4cnc5c(N)ncnc54)[C@H](O)[C@@H]3O)[C@@H](O)[C@H]2O)c1
Right side:
- 6,7-dihydropteridine: CHEBI:30156; formula C6H6N4, charge 0; SMILES c1ncc2c(n1)=NCCN=2
- NADH [NADH(2−)]: CHEBI:57945; formula C21H27N7O14P2, charge -2; SMILES NC(=O)C1=CN([C@@H]2O[C@H](COP(=O)([O-])OP(=O)([O-])OC[C@H]3O[C@@H](n4cnc5c(N)ncnc54)[C@H](O)[C@@H]3O)[C@@H](O)[C@H]2O)C=CC1
- H(+) [hydron]: CHEBI:15378; formula H, charge 1; SMILES [H+]
Reaction SMILES (left to right): C1=NC=NC2=C1NCCN2.NC(=O)C1=CC=C[N+]([C@@H]2O[C@H](COP(=O)([O-])OP(=O)([O-])OC[C@H]3O[C@@H](N4C=NC5=C4N=CN=C5N)[C@H](O)[C@@H]3O)[C@@H](O)[C@H]2O)=C1>>C1=NC=N/C2=N/CC/N=C\12.NC(=O)C1=CN([C@@H]2O[C@H](COP(=O)([O-])OP(=O)([O-])OC[C@H]3O[C@@H](N4C=NC5=C4N=CN=C5N)[C@H](O)[C@@H]3O)[C@@H](O)[C@H]2O)C=CC1.[H+]
Status: approved, chemically balanced.
General form of 1 reaction(s):
- (6R)-L-erythro-5,6,7,8-tetrahydrobiopterin + NAD(+) = (6R)-L-erythro-6,7-dihydrobiopterin + NADH + H(+) (RHEA:32251)

Enzymes curated in Swiss-Prot (7 proteins, 7 organisms):
- Escherichia coli (strain K12): nfsB (P38489; experimental; PMID:3060113)
- Homo sapiens (Human): QDPR (P09417; physiological direction right-to-left; experimental; PMID:3033643, PMID:8262916)
- Rattus norvegicus (Rat): Qdpr (P11348; physiological direction right-to-left; experimental; PMID:1898002)
- Bos taurus (Bovine): QDPR (Q3T0Z7; physiological direction right-to-left; by similarity)
- Dictyostelium discoideum (Social amoeba): qdpr (Q86A17)
- Mus musculus (Mouse): Qdpr (Q8BVI4; physiological direction right-to-left; by similarity)
- Sus scrofa (Pig): QDPR (Q8MJ30; physiological direction right-to-left; by similarity)

Literature: PMID:4402916, PMID:16875

Enzyme classification: EC 1.5.1.34, 6,7-dihydropteridine reductase
Gene Ontology function: GO:0004155 6,7-dihydropteridine reductase activity
Cross-references: EcoCyc 1.5.1.34-RXN; MetaCyc 1.5.1.34-RXN; KEGG R07354
Rhea entry RHEA:17869.
